PIP5K1C
Organism: Homo sapiens
Identifier: O60331
Protein name: Phosphatidylinositol 4-phosphate 5-kinase type-1 gamma

Regulation collected from pathway and interaction resources:
RAC1 (Ras-related C3 botulinum toxin substrate 1) activates PIP5K1C [ACSN, Adhesome, KEGG, Wang; PMID 10679324, 11152757, 12480336, 14681219, 16212495, 12874273]
SRC (Proto-oncogene tyrosine-protein kinase Src) activates PIP5K1C [Adhesome, PhosphoSite, RLIMS-P, SIGNOR, Wang, iPTMnet, phosphoELM; PMID 14691141, 15623515, 15738269, 16616931, 20850356]
CDH1 (Cadherin-1) activates PIP5K1C [HINT, InnateDB, Lit-BM-17, Wang; PMID 17261850, 22850631, 22375065]
CDK5 (Cyclin-dependent kinase 5) inhibits PIP5K1C [HPRD, HPRD-phos, PhosphoSite, SIGNOR, dbPTM, iPTMnet; PMID 17290217, 30040488, 15738269]
BTK (Tyrosine-protein kinase BTK) acts on PIP5K1C [HPRD, NetPath, PhosphoPoint, SPIKE, Wang; PMID 14614850, 15046600]
PDPK1 (3-phosphoinositide-dependent protein kinase 1) acts on PIP5K1C [PhosphoSite; PMID 27775029, 30555634]
RHOA (Transforming protein RhoA) activates PIP5K1C [Adhesome, KEGG, Wang; PMID 10592173, 14681219]
AKT2 (RAC-beta serine/threonine-protein kinase) acts on PIP5K1C [PhosphoSite, iPTMnet; PMID 26149501]
ARF6 (ADP-ribosylation factor 6) activates PIP5K1C [BioGRID, HPRD, KEGG, Wang; PMID 12847086]
CSK (Tyrosine-protein kinase CSK) acts on PIP5K1C [dbPTM; PMID 15738269]
CTNND1 (Catenin delta-1) activates PIP5K1C [InnateDB, Wang; PMID 17261850]
EGFR (Epidermal growth factor receptor) activates PIP5K1C [Sparser, Wang; PMID 28388589]
ROCK1 (Rho-associated protein kinase 1) activates PIP5K1C [Adhesome, Wang; PMID 10592173]
RPS6KB1 (Ribosomal protein S6 kinase beta-1) inhibits PIP5K1C [PhosphoSite, SIGNOR; PMID 27780861]
Signalling regulators without a cited paper, each acts on PIP5K1C: AKT1 [PhosphoSite, iPTMnet]; CDK1, MAPK3 [HPRD, PhosphoSite, iPTMnet]; MAPK1 [iPTMnet]; PRKD1 [PhosphoSite]
Signalling regulators without a cited paper, each activates PIP5K1C: CTNNA1, CTNNB1, EGF, RAC2, ROCK2 [Wang]
Signalling regulators without a cited paper, each inhibits PIP5K1C: PTPRM [Wang]
EZH2 (Histone-lysine N-methyltransferase EZH2) represses transcription of PIP5K1C [ExTRI, TRRUST; PMID 21216957]
ZNF263 (Zinc finger protein 263) regulates transcription of PIP5K1C [ENCODE-proximal, PAZAR, ReMap, DoRothEA confidence B; PMID 19887448]
hsa-miR-4649-5p targets the mRNA of PIP5K1C [miRTarBase; PMID 37803350]
Phosphorylation at Ser448 by PRKD1 [PhosphoSite]; PDPK1 [PhosphoSite]
Phosphorylation at Ser453 by CDK5 [PhosphoSite]
Phosphorylation at Thr553 by RPS6KB1 [PhosphoSite, SIGNOR; PMID 27780861]
Phosphorylation at Ser555 by RPS6KB1 [PhosphoSite, SIGNOR; PMID 27780861]; AKT2 [PhosphoSite]; AKT1 [PhosphoSite]
Phosphorylation at Tyr649 by CSK [dbPTM; PMID 15738269]; SRC [PhosphoSite, RLIMS-P, SIGNOR; PMID 15738269]
Phosphorylation at Ser650 by CDK5 [HPRD, KEA, PhosphoSite, SIGNOR, dbPTM; PMID 17290217, 15738269]; MAPK3 [HPRD, PhosphoSite]; CDK1 [HPRD, PhosphoSite]
Binding partners, no direction known: ACTB [KEGG, Wang]; LRP2 [HPRD, SPIKE; PMID 10827173, 16713569]; PLD1 [Adhesome, Wang; PMID 11032811]; PTPN6 [Adhesome, Wang; PMID 15849189]; TLN1 [Adhesome, BioGRID, IntAct, Wang; PMID 15618517, 16616931, 23572508, 35044719]; VCL [KEGG, Wang]

Intercellular roles and location: intracellular, plasma membrane, receptor
NetPath pathways: Advanced glycation end-products (AGE/RAGE); B cell receptor (BCR)